Reactions with no subsystem in Homo sapiens (part 2 of 8)
Subsystem of Bordbar2011_MultiTissueType_MetabolicNetwork (BioModels MODEL1111070003), a genome-scale metabolic model of Homo sapiens. It holds 1446 reactions.

192. Beta oxidation of odd chain fatty acid
   CoA + endecanoyl-CoA (C11:0CoA) + FAD + H2O + NAD+ => Acetyl-CoA + FADH2 + H+ + NADH + nonanoyl-CoA (C9:0CoA)  (adipocyte_mitochondrion)

193. Beta oxidation of odd chain fatty acid
   CoA + FAD + H2O + NAD+ + nonanoyl-CoA (C9:0CoA) => Acetyl-CoA + FADH2 + H+ + heptanoyl-CoA (C7:0CoA) + NADH  (adipocyte_mitochondrion)

194. Beta oxidation of odd chain fatty acid
   CoA + FAD + H2O + heptanoyl-CoA (C7:0CoA) + NAD+ => Acetyl-CoA + FADH2 + H+ + NADH + Pentanoyl-CoA (C5:0CoA)  (adipocyte_mitochondrion)

195. Beta oxidation of odd chain fatty acid
   CoA + FAD + H2O + NAD+ + Pentanoyl-CoA (C5:0CoA) => Acetyl-CoA + FADH2 + H+ + NADH + Propanoyl-CoA (C3:0CoA)  (adipocyte_mitochondrion)

196. Beta oxidation of long chain fatty acid
   CoA + FAD + H2O + NAD+ + Stearyl-CoA (n-C18:0CoA) => Acetyl-CoA + FADH2 + H+ + NADH + Palmitoyl-CoA (n-C16:0CoA)  (adipocyte_mitochondrion)

197. Beta oxidation of long chain fatty acid
   CoA + Eicosanoyl-CoA (n-C20:0CoA) + FAD + H2O + NAD+ => Acetyl-CoA + FADH2 + H+ + NADH + Stearyl-CoA (n-C18:0CoA)  (adipocyte_mitochondrion)

198. alcohol dehydrogenase, forward rxn (ethanol -> acetaldehyde)
   Ethanol + NAD+ => Acetaldehyde + H+ + NADH  (adipocyte_cytosol)

199. aldehyde dehydrogenase (acetaldehyde, NAD)
   Acetaldehyde + H2O + NAD+ => Acetate + 2 H+ + NADH  (adipocyte_cytosol)

200. acetyl-CoA synthetase
   Acetate + ATP + CoA => Acetyl-CoA + AMP + Diphosphate  (adipocyte_cytosol)

201. acetyl-CoA C-acetyltransferase
   2 Acetyl-CoA <=> Acetoacetyl-CoA + CoA  (adipocyte_cytosol)

202. Hydroxymethylglutaryl CoA synthase
   Acetoacetyl-CoA + Acetyl-CoA + H2O => CoA + H+ + Hydroxymethylglutaryl-CoA  (adipocyte_cytosol)

203. Hydroxymethylglutaryl CoA reductase
   CoA + (R)-Mevalonate + 2 NADP+ <=> 2 H+ + Hydroxymethylglutaryl-CoA + 2 NADPH  (adipocyte_cytosol)

204. acetyl-CoA carboxylase
   Acetyl-CoA + ATP + Bicarbonate => ADP + H+ + Malonyl-CoA + Phosphate  (adipocyte_cytosol)

205. fatty-acyl-CoA elongation (n-C20:2CoA, n6)
   5 H+ + Malonyl-CoA + 4 NADPH + O2 + "octadecadienoyl-CoA (C18:2CoA, n-6)" => CO2 + CoA + "eicosadienoyl-CoA (C20:2CoA, n-6)" + 3 H2O + 4 NADP+  (adipocyte_cytosol)

206. 1-Acyl-glycerol-3-phosphate acyltransferase, adipocyte specific
   0.001 "1-Acyl-sn-glycerol 3-phosphate, adipocyte" + 0.007 Dodecanoyl-CoA (n-C12:0CoA) + 0.001 "docosenoyl-CoA (C22:1CoA, n-9)" + 0.002 "docosahexaenoyl-CoA (C22:6CoA, n-3)" + 0.002 "docosapentaenoyl-CoA (C22:5CoA, n-3)" + 0.002 Eicosanoyl-CoA (n-C20:0CoA) + 0.003 "eicosadienoyl-CoA (C20:2CoA, n-6)" + 0.002 "eicosenoyl-CoA (C20:1CoA, n-11)" + 0.007 "eicosenoyl-CoA (C20:1CoA, n-9)" + 0.003 "eicosatrienoyl-CoA (C20:3CoA, n-6)" + 0.004 "eicosatetraenoyl-CoA (C20:4CoA, n-6)" + 0.03 "hexadecenoyl-CoA (C16:1CoA, n-7)" + 0.005 "hexadecenoyl-CoA (C16:1CoA, n-9)" + 0.003 "heptadecenoyl CoA (C17:1CoA, n-8)" + 0.159 "octadecadienoyl-CoA (C18:2CoA, n-6)" + 0.005 "octadecatrienoyl-CoA (C18:3CoA, n-3)" + 0.003 "octadecenoyl-CoA (C18:1CoA, n-5)" + 0.018 "octadecenoyl-CoA (C18:1CoA, n-7)" + 0.393 "octadecenoyl-CoA (C18:1CoA, n-9)" + 0.002 "ocosatetraenoyl-CoA (C22:4CoA, n-6)" + 0.003 pentadecanoyl-CoA (C15:0CoA) + 0.243 Palmitoyl-CoA (n-C16:0CoA) + 0.064 Stearyl-CoA (n-C18:0CoA) + 0.037 Tetradecanoyl-CoA (n-C14:0CoA) + 0.002 "tetradecenoyl-CoA (C14:1CoA, n-5)" => CoA + 0.001 "Phosphatidate, adipocyte"  (adipocyte_cytosol)

207. diacylglycerol pyrophosphate phosphatase, human adipocyte
   H2O + 0.001 "Phosphatidate, adipocyte" => 0.001 "1,2-Diacylglycerol, human adipocyte" + Phosphate  (adipocyte_cytosol)

208. diacylglycerol hydrolase, human adipocyte
   0.001 "1,2-Diacylglycerol, human adipocyte" + H2O => 0.001 "Average fatty acid, human adipocyte" + H+ + 0.001 "monoacylglycerol, human adipocyte"  (adipocyte_cytosol)

209. Average fatty acid pseudoabstractase
   0.001 "Average fatty acid, human adipocyte" => 0.001 "docosenoate (C22:1, n-9)" + 0.002 "docosahexaenoate (C22:6, n-3)" + 0.002 "docosapentaenoate (C22:5, n-3)" + 0.007 dodecanoate (C12:0) + 0.002 Eicosanoate (n-C20:0) + 0.003 "eicosadienoate (C20:2, n-6)" + 0.002 "eicosenoate (C20:1, n-11)" + 0.007 "eicosenoate (C20:1, n-9)" + 0.003 "eicosatrienoate (C20:3, n-6)" + 0.004 "eicosatetraenoate (C20:4, n-6)" + 0.243 hexadecanoate (n-C16:0) + 0.03 "hexadecenoate (C16:1, n-7)" + 0.005 "hexadecenoate (C16:1, n-9)" + 0.003 "heptadecenoate (C17:1, n-8)" + 0.064 octadecanoate (n-C18:0) + 0.003 "octadecenoate (C18:1, n-5)" + 0.018 "octadecenoate (C18:1, n-7)" + 0.393 "octadecenoate (C18:1, n-9)" + 0.005 "octadecatrienoate (C18:3, n-3)" + 0.159 "octadecadienoate (C18:2, n-6)" + 0.002 "ocosatetraenoate (C22:4, n-6)" + 0.003 pentadecanoate (C15:0) + 0.037 tetradecanoate (C14:0) + 0.002 "tetradecenoate (C14:1, n-5)"  (adipocyte_cytosol)

210. fatty-acid--CoA ligase (docosenoate, C22:1 n-9)
   ATP + CoA + "docosenoate (C22:1, n-9)" <=> AMP + "docosenoyl-CoA (C22:1CoA, n-9)" + Diphosphate  (adipocyte_cytosol)

211. carnitine docosenoyltransferase (C22:1Crn, n9)
   L-Carnitine + "docosenoyl-CoA (C22:1CoA, n-9)" <=> CoA + "docosenoyl carnitine (C22:1Crn, n-9)"  (adipocyte_cytosol)

212. glycerol 3-phosphate acyltransferase, adipocyte specific
   0.007 Dodecanoyl-CoA (n-C12:0CoA) + 0.001 "docosenoyl-CoA (C22:1CoA, n-9)" + 0.002 "docosahexaenoyl-CoA (C22:6CoA, n-3)" + 0.002 "docosapentaenoyl-CoA (C22:5CoA, n-3)" + 0.002 Eicosanoyl-CoA (n-C20:0CoA) + 0.003 "eicosadienoyl-CoA (C20:2CoA, n-6)" + 0.002 "eicosenoyl-CoA (C20:1CoA, n-11)" + 0.007 "eicosenoyl-CoA (C20:1CoA, n-9)" + 0.003 "eicosatrienoyl-CoA (C20:3CoA, n-6)" + 0.004 "eicosatetraenoyl-CoA (C20:4CoA, n-6)" + sn-Glycerol 3-phosphate + 0.03 "hexadecenoyl-CoA (C16:1CoA, n-7)" + 0.005 "hexadecenoyl-CoA (C16:1CoA, n-9)" + 0.003 "heptadecenoyl CoA (C17:1CoA, n-8)" + 0.159 "octadecadienoyl-CoA (C18:2CoA, n-6)" + 0.005 "octadecatrienoyl-CoA (C18:3CoA, n-3)" + 0.003 "octadecenoyl-CoA (C18:1CoA, n-5)" + 0.018 "octadecenoyl-CoA (C18:1CoA, n-7)" + 0.393 "octadecenoyl-CoA (C18:1CoA, n-9)" + 0.002 "ocosatetraenoyl-CoA (C22:4CoA, n-6)" + 0.003 pentadecanoyl-CoA (C15:0CoA) + 0.243 Palmitoyl-CoA (n-C16:0CoA) + 0.064 Stearyl-CoA (n-C18:0CoA) + 0.037 Tetradecanoyl-CoA (n-C14:0CoA) + 0.002 "tetradecenoyl-CoA (C14:1CoA, n-5)" => 0.001 "1-Acyl-sn-glycerol 3-phosphate, adipocyte" + CoA  (adipocyte_cytosol)

213. Average fatty acyl-coa, human adipocyte
   ATP + CoA + 0.001 "docosenoate (C22:1, n-9)" + 0.002 "docosahexaenoate (C22:6, n-3)" + 0.002 "docosapentaenoate (C22:5, n-3)" + 0.007 dodecanoate (C12:0) + 0.002 Eicosanoate (n-C20:0) + 0.003 "eicosadienoate (C20:2, n-6)" + 0.002 "eicosenoate (C20:1, n-11)" + 0.007 "eicosenoate (C20:1, n-9)" + 0.003 "eicosatrienoate (C20:3, n-6)" + 0.004 "eicosatetraenoate (C20:4, n-6)" + 0.243 hexadecanoate (n-C16:0) + 0.03 "hexadecenoate (C16:1, n-7)" + 0.005 "hexadecenoate (C16:1, n-9)" + 0.003 "heptadecenoate (C17:1, n-8)" + 0.064 octadecanoate (n-C18:0) + 0.003 "octadecenoate (C18:1, n-5)" + 0.018 "octadecenoate (C18:1, n-7)" + 0.393 "octadecenoate (C18:1, n-9)" + 0.005 "octadecatrienoate (C18:3, n-3)" + 0.159 "octadecadienoate (C18:2, n-6)" + 0.002 "ocosatetraenoate (C22:4, n-6)" + 0.003 pentadecanoate (C15:0) + 0.037 tetradecanoate (C14:0) + 0.002 "tetradecenoate (C14:1, n-5)" <=> AMP + 0.001 "average fatty-acyl CoA, human adipocyte" + Diphosphate  (adipocyte_cytosol)

214. triglycerol synthesis, endoplasmic reticulum, adipocyte
   0.001 "1,2-Diacylglycerol, human adipocyte" + 0.001 "average fatty-acyl CoA, human adipocyte" => CoA + 0.001 "triglyceride, human adipoctye"  (adipocyte_cytosol)

215. triacylglycerol hydrolase, human myocyte
   H2O + 0.001 "triglyceride, human adipoctye" => 0.001 "1,2-Diacylglycerol, human adipocyte" + 0.001 "Average fatty acid, human adipocyte" + H+  (adipocyte_cytosol)

216. fatty-acid--CoA ligase (docosahexaenoate, C22:6 n-3)
   ATP + CoA + "docosahexaenoate (C22:6, n-3)" <=> AMP + "docosahexaenoyl-CoA (C22:6CoA, n-3)" + Diphosphate  (adipocyte_cytosol)

217. carnitine docosahexaenoyltransferase (C22:6Crn, n3)
   L-Carnitine + "docosahexaenoyl-CoA (C22:6CoA, n-3)" <=> CoA + "docosahexaenoyl carnitine (C22:6Crn, n-3)"  (adipocyte_cytosol)

218. fatty-acid--CoA ligase (docosapentaenoate, C22:5 n-3)
   ATP + CoA + "docosapentaenoate (C22:5, n-3)" <=> AMP + "docosapentaenoyl-CoA (C22:5CoA, n-3)" + Diphosphate  (adipocyte_cytosol)

219. carnitine docosapentaenoyltransferase (C22:5Crn, n3)
   L-Carnitine + "docosapentaenoyl-CoA (C22:5CoA, n-3)" <=> CoA + "docosapentaenoyl carnitine (C22:5Crn, n-3)"  (adipocyte_cytosol)

220. fatty acyl-CoA desaturase (C22:5CoA, n3 -> C22:6CoA, n3)
   "docosapentaenoyl-CoA (C22:5CoA, n-3)" + H+ + NADPH + O2 => "docosahexaenoyl-CoA (C22:6CoA, n-3)" + 2 H2O + NADP+  (adipocyte_cytosol)

221. fatty-acid--CoA ligase (dodecanoate, C12:0)
   ATP + CoA + dodecanoate (C12:0) <=> AMP + Dodecanoyl-CoA (n-C12:0CoA) + Diphosphate  (adipocyte_cytosol)

222. carnitine dodecanoyltransferase (C12:0Crn)
   L-Carnitine + Dodecanoyl-CoA (n-C12:0CoA) <=> CoA + dodecanoylcarnitine (C12:0Crn)  (adipocyte_cytosol)

223. fatty acid synthase (n-C14:0)
   dodecanoate (C12:0) + 3 H+ + Malonyl-CoA + 2 NADPH => CO2 + CoA + H2O + 2 NADP+ + tetradecanoate (C14:0)  (adipocyte_cytosol)

224. fatty-acid--CoA ligase (tetradecanoate)
   ATP + CoA + tetradecanoate (C14:0) <=> AMP + Diphosphate + Tetradecanoyl-CoA (n-C14:0CoA)  (adipocyte_cytosol)

225. carnitine tetradecanoyltransferase (C14:0Crn)
   L-Carnitine + Tetradecanoyl-CoA (n-C14:0CoA) <=> CoA + tetradecanoylcarnitine (C14:0Crn)  (adipocyte_cytosol)

226. Myristicoyl-CoA desaturase (n-C14:0CoA -> C14:1CoA, n-5)
   H+ + NADPH + O2 + Tetradecanoyl-CoA (n-C14:0CoA) => 2 H2O + NADP+ + "tetradecenoyl-CoA (C14:1CoA, n-5)"  (adipocyte_cytosol)

227. carnitine tetradecenoyltransferase (C14:1Crn, n5)
   L-Carnitine + "tetradecenoyl-CoA (C14:1CoA, n-5)" <=> CoA + "tetradecenoyl carnitine (C14:1Crn, n-5)"  (adipocyte_cytosol)

228. fatty-acid--CoA ligase (tetradecenoate, C14:1 n-5)
   ATP + CoA + "tetradecenoate (C14:1, n-5)" <=> AMP + Diphosphate + "tetradecenoyl-CoA (C14:1CoA, n-5)"  (adipocyte_cytosol)

229. fatty acid synthase (n-C16:0)
   3 H+ + Malonyl-CoA + 2 NADPH + tetradecanoate (C14:0) => CO2 + CoA + H2O + hexadecanoate (n-C16:0) + 2 NADP+  (adipocyte_cytosol)

230. fatty-acid--CoA ligase (hexadecanoate)
   ATP + CoA + hexadecanoate (n-C16:0) <=> AMP + Palmitoyl-CoA (n-C16:0CoA) + Diphosphate  (adipocyte_cytosol)

231. carnitine O-palmitoyltransferase (C16:0Crn)
   L-Carnitine + Palmitoyl-CoA (n-C16:0CoA) <=> CoA + L-Palmitoylcarnitine (C16:0Crn)  (adipocyte_cytosol)

232. Palmitoyl-CoA desaturase (n-C16:0CoA -> C16:1CoA, n-7)
   H+ + NADPH + O2 + Palmitoyl-CoA (n-C16:0CoA) => 2 H2O + "hexadecenoyl-CoA (C16:1CoA, n-7)" + NADP+  (adipocyte_cytosol)

233. carnitine hexadecenoyltransferase (C16:1Crn, n7)
   L-Carnitine + "hexadecenoyl-CoA (C16:1CoA, n-7)" <=> CoA + "hexadecenoyl carnitine (C16:1Crn, n-7)"  (adipocyte_cytosol)

234. fatty-acid--CoA ligase (hexadecenoate, C16:1 n-7)
   ATP + CoA + "hexadecenoate (C16:1, n-7)" <=> AMP + "hexadecenoyl-CoA (C16:1CoA, n-7)" + Diphosphate  (adipocyte_cytosol)

235. Palmitoyl-CoA desaturase (n-C16:0CoA -> C16:1CoA, n-9)
   H+ + NADPH + O2 + Palmitoyl-CoA (n-C16:0CoA) => 2 H2O + "hexadecenoyl-CoA (C16:1CoA, n-9)" + NADP+  (adipocyte_cytosol)

236. carnitine hexadecenoyltransferase (C16:1Crn, n9)
   L-Carnitine + "hexadecenoyl-CoA (C16:1CoA, n-9)" <=> CoA + "hexadecenoyl carnitine (C16:1Crn, n-9)"  (adipocyte_cytosol)

237. fatty-acid--CoA ligase (hexadecenoate, C16:1 n-9)
   ATP + CoA + "hexadecenoate (C16:1, n-9)" <=> AMP + "hexadecenoyl-CoA (C16:1CoA, n-9)" + Diphosphate  (adipocyte_cytosol)

238. fatty acid synthase (n-C18:0)
   3 H+ + hexadecanoate (n-C16:0) + Malonyl-CoA + 2 NADPH => CO2 + CoA + H2O + 2 NADP+ + octadecanoate (n-C18:0)  (adipocyte_cytosol)

239. fatty-acid--CoA ligase (octadecanoate)
   ATP + CoA + octadecanoate (n-C18:0) <=> AMP + Diphosphate + Stearyl-CoA (n-C18:0CoA)  (adipocyte_cytosol)

240. carnitine octadecanoyltransferase (C18:0Crn)
   L-Carnitine + Stearyl-CoA (n-C18:0CoA) <=> CoA + Stearoylcarnitine (C18:0Crn)  (adipocyte_cytosol)

241. stearoyl-CoA desaturase (n-C18:0CoA -> C18:1CoA, n-5)
   H+ + NADPH + O2 + Stearyl-CoA (n-C18:0CoA) => 2 H2O + NADP+ + "octadecenoyl-CoA (C18:1CoA, n-5)"  (adipocyte_cytosol)

242. carnitine octadecenoyltransferase (C18:1Crn, n5)
   L-Carnitine + "octadecenoyl-CoA (C18:1CoA, n-5)" <=> CoA + "octadecenoyl carnitine (C18:1Crn, n5)"  (adipocyte_cytosol)

243. fatty-acid--CoA ligase (octadecenoate, C18:1 n-5)
   ATP + CoA + "octadecenoate (C18:1, n-5)" <=> AMP + "octadecenoyl-CoA (C18:1CoA, n-5)" + Diphosphate  (adipocyte_cytosol)

244. stearoyl-CoA desaturase (n-C18:0CoA -> C18:1CoA, n-7)
   H+ + NADPH + O2 + Stearyl-CoA (n-C18:0CoA) => 2 H2O + NADP+ + "octadecenoyl-CoA (C18:1CoA, n-7)"  (adipocyte_cytosol)

245. carnitine octadecenoyltransferase (C18:1Crn, n7)
   L-Carnitine + "octadecenoyl-CoA (C18:1CoA, n-7)" <=> CoA + "octadecenoyl carnitine (C18:1Crn, n7)"  (adipocyte_cytosol)

246. fatty-acid--CoA ligase (octadecenoate, C18:1 n-7)
   ATP + CoA + "octadecenoate (C18:1, n-7)" <=> AMP + "octadecenoyl-CoA (C18:1CoA, n-7)" + Diphosphate  (adipocyte_cytosol)

247. stearoyl-CoA desaturase (n-C18:0CoA -> C18:1CoA, n-9), adipocyte
   H+ + NADPH + O2 + Stearyl-CoA (n-C18:0CoA) => 2 H2O + NADP+ + "octadecenoyl-CoA (C18:1CoA, n-9)"  (adipocyte_cytosol)

248. carnitine octadecenoyltransferase (C18:1Crn, n9)
   L-Carnitine + "octadecenoyl-CoA (C18:1CoA, n-9)" <=> CoA + "octadecenoyl carnitine (C18:1Crn, n9)"  (adipocyte_cytosol)

249. fatty-acid--CoA ligase (octadecenoate, C18:1 n-9)
   ATP + CoA + "octadecenoate (C18:1, n-9)" <=> AMP + "octadecenoyl-CoA (C18:1CoA, n-9)" + Diphosphate  (adipocyte_cytosol)

250. fatty acid synthase (n-C20:0)
   3 H+ + Malonyl-CoA + 2 NADPH + octadecanoate (n-C18:0) => CO2 + CoA + Eicosanoate (n-C20:0) + H2O + 2 NADP+  (adipocyte_cytosol)

251. fatty-acid--CoA ligase (eicosanoate, C20:0)
   ATP + CoA + Eicosanoate (n-C20:0) <=> AMP + Eicosanoyl-CoA (n-C20:0CoA) + Diphosphate  (adipocyte_cytosol)

252. carnitine eicosanoyltransferase (C20:0Crn)
   L-Carnitine + Eicosanoyl-CoA (n-C20:0CoA) <=> CoA + "eicosanoylcarnitine, C20:0crn"  (adipocyte_cytosol)

253. stearoyl-CoA desaturase (n-C20:0CoA -> C20:1CoA, n-11)
   Eicosanoyl-CoA (n-C20:0CoA) + H+ + NADPH + O2 => "eicosenoyl-CoA (C20:1CoA, n-11)" + 2 H2O + NADP+  (adipocyte_cytosol)

254. carnitine eicosenoyltransferase (C20:1Crn, n11)
   L-Carnitine + "eicosenoyl-CoA (C20:1CoA, n-11)" <=> CoA + "eicosenoyl carnitine (C20:1Crn, n-11)"  (adipocyte_cytosol)

255. fatty-acid--CoA ligase (eicosenoate, C20:1 n-11)
   ATP + CoA + "eicosenoate (C20:1, n-11)" <=> AMP + "eicosenoyl-CoA (C20:1CoA, n-11)" + Diphosphate  (adipocyte_cytosol)

256. stearoyl-CoA desaturase (n-C20:0CoA -> C20:1CoA, n-9)
   Eicosanoyl-CoA (n-C20:0CoA) + H+ + NADPH + O2 => "eicosenoyl-CoA (C20:1CoA, n-9)" + 2 H2O + NADP+  (adipocyte_cytosol)

257. carnitine eicosenoyltransferase (C20:1Crn, n9)
   L-Carnitine + "eicosenoyl-CoA (C20:1CoA, n-9)" <=> CoA + "eicosenoyl carnitine (C20:1Crn, n9)"  (adipocyte_cytosol)

258. fatty-acid--CoA ligase (eicosenoate, C20:1 n-9)
   ATP + CoA + "eicosenoate (C20:1, n-9)" <=> AMP + "eicosenoyl-CoA (C20:1CoA, n-9)" + Diphosphate  (adipocyte_cytosol)

259. fatty acid synthase (n-C22:0)
   Eicosanoate (n-C20:0) + 3 H+ + Malonyl-CoA + 2 NADPH => CO2 + CoA + docosanoate (n-C22:0) + H2O + 2 NADP+  (adipocyte_cytosol)

260. fatty-acid--CoA ligase (docosanoate, C22:0)
   ATP + CoA + docosanoate (n-C22:0) <=> AMP + docosanoyl-CoA (C22:0CoA) + Diphosphate  (adipocyte_cytosol)

261. stearoyl-CoA desaturase (n-C22:0CoA -> C22:1CoA, n-9)
   docosanoyl-CoA (C22:0CoA) + H+ + NADPH + O2 => "docosenoyl-CoA (C22:1CoA, n-9)" + 2 H2O + NADP+  (adipocyte_cytosol)

262. fatty-acid--CoA ligase (eicosadienoate, C20:2 n-6), hepatocyte
   ATP + CoA + "eicosadienoate (C20:2, n-6)" <=> AMP + "eicosadienoyl-CoA (C20:2CoA, n-6)" + Diphosphate  (adipocyte_cytosol)

263. carnitine eicosadienoyltransferase (C20:2Crn, n6)
   L-Carnitine + "eicosadienoyl-CoA (C20:2CoA, n-6)" <=> CoA + "eicosadienoyl carnitine (C20:2Crn, n-6)"  (adipocyte_cytosol)

264. fatty-acid--CoA ligase (eicosatrienoate, C20:3 n-6), hepatocyte
   ATP + CoA + "eicosatrienoate (C20:3, n-6)" <=> AMP + "eicosatrienoyl-CoA (C20:3CoA, n-6)" + Diphosphate  (adipocyte_cytosol)

265. carnitine eicosatrienoyltransferase (C20:3Crn, n6)
   L-Carnitine + "eicosatrienoyl-CoA (C20:3CoA, n-6)" <=> CoA + "eicosatrienoyl carnitine (C20:3Crn, n-6)"  (adipocyte_cytosol)

266. fatty acyl-CoA desaturase (C20:3CoA, n6 -> C20:4CoA, n6)
   "eicosatrienoyl-CoA (C20:3CoA, n-6)" + H+ + NADH + O2 => "eicosatetraenoyl-CoA (C20:4CoA, n-6)" + 2 H2O + NAD+  (adipocyte_cytosol)

267. carnitine eicosatetraenoyltransferase (C20:4Crn, n6)
   L-Carnitine + "eicosatetraenoyl-CoA (C20:4CoA, n-6)" <=> CoA + "eicosatetraenoyl carnitine (C20:4Crn, n-6)"  (adipocyte_cytosol)

268. fatty-acid--CoA ligase (eicosatetraenoate, C20:4 n-6)
   ATP + CoA + "eicosatetraenoate (C20:4, n-6)" <=> AMP + "eicosatetraenoyl-CoA (C20:4CoA, n-6)" + Diphosphate  (adipocyte_cytosol)

269. fatty-acyl-CoA elongation (C22:4CoA, n6)
   "eicosatetraenoyl-CoA (C20:4CoA, n-6)" + 5 H+ + Malonyl-CoA + 4 NADPH + O2 => CO2 + CoA + 3 H2O + 4 NADP+ + "ocosatetraenoyl-CoA (C22:4CoA, n-6)"  (adipocyte_cytosol)

270. carnitine ocosatetraenoyltransferase (C22:4Crn, n6)
   L-Carnitine + "ocosatetraenoyl-CoA (C22:4CoA, n-6)" <=> CoA + "ocosatetraenoyl carnitine (C22:4Crn, n-6)"  (adipocyte_cytosol)

271. fatty-acid--CoA ligase (ocosatetraenoate, C22:4 n-6)
   ATP + CoA + "ocosatetraenoate (C22:4, n-6)" <=> AMP + "ocosatetraenoyl-CoA (C22:4CoA, n-6)" + Diphosphate  (adipocyte_cytosol)

272. fatty-acid--CoA ligase (heptadecenoate, C17:1 n-8)
   ATP + CoA + "heptadecenoate (C17:1, n-8)" <=> AMP + "heptadecenoyl CoA (C17:1CoA, n-8)" + Diphosphate  (adipocyte_cytosol)

273. fatty-acid--CoA ligase (octadecadienoate, C18:3 n-3), hepatocyte
   ATP + CoA + "octadecatrienoate (C18:3, n-3)" <=> AMP + "octadecatrienoyl-CoA (C18:3CoA, n-3)" + Diphosphate  (adipocyte_cytosol)

274. carnitine octadecatrienoyltransferase (C18:3Crn, n3)
   L-Carnitine + "octadecatrienoyl-CoA (C18:3CoA, n-3)" <=> CoA + "octadecatrienoyl carnitine (C18:3Crn, n3)"  (adipocyte_cytosol)

275. stearoyl-CoA desaturase (C18:3CoA, n3 -> C18:4CoA, n3)
   H+ + NADPH + O2 + "octadecatrienoyl-CoA (C18:3CoA, n-3)" => 2 H2O + NADP+ + "stearidonyl coenzyme A (C18:4CoA, n-3)"  (adipocyte_cytosol)

276. fatty-acyl-CoA elongation (C20:4CoA, n3)
   5 H+ + Malonyl-CoA + 4 NADPH + O2 + "stearidonyl coenzyme A (C18:4CoA, n-3)" => CO2 + CoA + "eicosatetraenoyl-CoA (C20:4CoA, n-3)" + 3 H2O + 4 NADP+  (adipocyte_cytosol)

277. fatty acyl-CoA desaturase (C20:4CoA, n3 -> C20:5CoA, n3)
   "eicosatetraenoyl-CoA (C20:4CoA, n-3)" + H+ + NADH + O2 => "eicosapentaenoyl-CoA (C20:5CoA, n-3)" + 2 H2O + NAD+  (adipocyte_cytosol)

278. fatty-acyl-CoA elongation (C22:5CoA, n3)
   "eicosapentaenoyl-CoA (C20:5CoA, n-3)" + 5 H+ + Malonyl-CoA + 4 NADPH + O2 => CO2 + CoA + "docosapentaenoyl-CoA (C22:5CoA, n-3)" + 3 H2O + 4 NADP+  (adipocyte_cytosol)

279. fatty-acid--CoA ligase (octadecadienoate, C18:2 n-6)
   ATP + CoA + "octadecadienoate (C18:2, n-6)" <=> AMP + "octadecadienoyl-CoA (C18:2CoA, n-6)" + Diphosphate  (adipocyte_cytosol)

280. carnitine octadecadienoyltransferase (C18:2Crn, n6)
   L-Carnitine + "octadecadienoyl-CoA (C18:2CoA, n-6)" <=> CoA + "octadecadienoyl carnitine (C18:2Crn, n-6)"  (adipocyte_cytosol)

281. Oleoyl-CoA desaturase (C18:2CoA, n6 -> C18:3CoA, n6)
   H+ + NADPH + O2 + "octadecadienoyl-CoA (C18:2CoA, n-6)" => 2 H2O + NADP+ + "octadecatrienoyl-CoA (C18:3CoA, n-6)"  (adipocyte_cytosol)

282. fatty-acyl-CoA elongation (n-C20:3CoA, n6)
   5 H+ + Malonyl-CoA + 4 NADPH + O2 + "octadecatrienoyl-CoA (C18:3CoA, n-6)" => CO2 + CoA + "eicosatrienoyl-CoA (C20:3CoA, n-6)" + 3 H2O + 4 NADP+  (adipocyte_cytosol)

283. fatty-acid--CoA ligase (heptadecanoate, C15:0)
   ATP + CoA + pentadecanoate (C15:0) <=> AMP + pentadecanoyl-CoA (C15:0CoA) + Diphosphate  (adipocyte_cytosol)

284. carnitine pentadecanoyltransferase (C15:0Crn)
   L-Carnitine + pentadecanoyl-CoA (C15:0CoA) <=> CoA + pentadecanoylcarnitine (C15:0Crn)  (adipocyte_cytosol)

285. fatty acid synthase (C17:0), cytosol
   3 H+ + Malonyl-CoA + 2 NADPH + pentadecanoate (C15:0) => CO2 + CoA + H2O + heptadecanoate (C17:0) + 2 NADP+  (adipocyte_cytosol)

286. fatty-acid--CoA ligase (heptadecanoate, C17:0)
   ATP + CoA + heptadecanoate (C17:0) <=> AMP + heptadecanoyl CoA (C17:0CoA) + Diphosphate  (adipocyte_cytosol)

287. Palmitoyl-CoA desaturase (n-C17:0CoA -> C17:1CoA, n-8)
   H+ + heptadecanoyl CoA (C17:0CoA) + NADPH + O2 => 2 H2O + "heptadecenoyl CoA (C17:1CoA, n-8)" + NADP+  (adipocyte_cytosol)

288. monoacylglycerol hydrolase, human adipocyte
   H2O + 0.001 "monoacylglycerol, human adipocyte" => 0.001 "Average fatty acid, human adipocyte" + Glycerol + H+  (adipocyte_cytosol)

289. glycerol kinase
   ATP + Glycerol => ADP + sn-Glycerol 3-phosphate + H+  (adipocyte_cytosol)

290. glycerol-3-phosphate dehydrogenase (NAD)
   sn-Glycerol 3-phosphate + NAD+ <=> Dihydroxyacetone phosphate + H+ + NADH  (adipocyte_cytosol)

291. fructose-bisphosphate aldolase
   "D-Fructose 1,6-bisphosphate" <=> Dihydroxyacetone phosphate + Glyceraldehyde 3-phosphate  (adipocyte_cytosol)

292. triose-phosphate isomerase
   Dihydroxyacetone phosphate <=> Glyceraldehyde 3-phosphate  (adipocyte_cytosol)

293. glyceraldehyde-3-phosphate dehydrogenase (NAD)
   Glyceraldehyde 3-phosphate + NAD+ + Phosphate <=> 3-Phospho-D-glyceroyl phosphate + H+ + NADH  (adipocyte_cytosol)

294. phosphoglycerate kinase
   3-Phospho-D-glyceroyl phosphate + ADP <=> 3-Phospho-D-glycerate + ATP  (adipocyte_cytosol)

295. phosphoglycerate dehydrogenase
   3-Phospho-D-glycerate + NAD+ <=> 3-Phosphohydroxypyruvate + H+ + NADH  (adipocyte_cytosol)

296. phosphoglycerate mutase
   3-Phospho-D-glycerate <=> D-Glycerate 2-phosphate  (adipocyte_cytosol)

297. transaldolase
   Glyceraldehyde 3-phosphate + Sedoheptulose 7-phosphate <=> D-Erythrose 4-phosphate + D-Fructose 6-phosphate  (adipocyte_cytosol)

298. transketolase
   D-Erythrose 4-phosphate + D-Xylulose 5-phosphate <=> D-Fructose 6-phosphate + Glyceraldehyde 3-phosphate  (adipocyte_cytosol)

299. phosphofructokinase
   ATP + D-Fructose 6-phosphate => ADP + "D-Fructose 1,6-bisphosphate" + H+  (adipocyte_cytosol)

300. fructose-bisphosphatase
   "D-Fructose 1,6-bisphosphate" + H2O => D-Fructose 6-phosphate + Phosphate  (adipocyte_cytosol)

301. 6-phosphofructo-2-kinase
   ATP + D-Fructose 6-phosphate => ADP + "D-Fructose 2,6-bisphosphate" + H+  (adipocyte_cytosol)

302. Fructose-2,6-bisphosphate 2-phosphatase
   "D-Fructose 2,6-bisphosphate" + H2O => D-Fructose 6-phosphate + Phosphate  (adipocyte_cytosol)

303. glucose-6-phosphate isomerase
   D-Glucose 6-phosphate <=> D-Fructose 6-phosphate  (adipocyte_cytosol)

304. transketolase
   alpha-D-Ribose 5-phosphate + D-Xylulose 5-phosphate <=> Glyceraldehyde 3-phosphate + Sedoheptulose 7-phosphate  (adipocyte_cytosol)

305. fatty acid synthase (n-C10:0)
   3 H+ + Malonyl-CoA + 2 NADPH + octanoate => CO2 + CoA + Decanoate + H2O + 2 NADP+  (adipocyte_cytosol)

306. fatty acid synthase (n-C12:0)
   Decanoate + 3 H+ + Malonyl-CoA + 2 NADPH => CO2 + CoA + dodecanoate (C12:0) + H2O + 2 NADP+  (adipocyte_cytosol)

307. fatty acid synthase (C15:0), cytosol
   17 H+ + 6 Malonyl-CoA + 12 NADPH + Propanoyl-CoA (C3:0CoA) => 6 CO2 + 7 CoA + 5 H2O + 12 NADP+ + pentadecanoate (C15:0)  (adipocyte_cytosol)

308. fatty acid synthase (n-C6:0)
   Acetyl-CoA + 2 H+ + Malonyl-CoA + 2 NADPH => Butyrate + CO2 + 2 CoA + 2 NADP+  (adipocyte_cytosol)

309. fatty acid synthase (n-C6:0)
   Butyrate + 3 H+ + Malonyl-CoA + 2 NADPH => CO2 + CoA + H2O + Hexanoate + 2 NADP+  (adipocyte_cytosol)

310. fatty acid synthase (n-C8:0)
   3 H+ + Hexanoate + Malonyl-CoA + 2 NADPH => CO2 + CoA + H2O + 2 NADP+ + octanoate  (adipocyte_cytosol)

311. acetyl-CoA hydrolase
   Acetyl-CoA + H2O => Acetate + CoA + H+  (adipocyte_cytosol)

312. carnitine O-acetyltransferase
   Acetyl-CoA + L-Carnitine <=> O-Acetylcarnitine + CoA  (adipocyte_cytosol)

313. alcohol dehydrogenase (ethanol, NADP), forward reaction
   Ethanol + NADP+ => Acetaldehyde + H+ + NADPH  (adipocyte_cytosol)

314. aldehyde oxidase
   H2O + (S)-Methylmalonate semialdehyde + O2 => H+ + Hydrogen peroxide + Methylmalonate  (adipocyte_cytosol)

315. argininosuccinate synthase
   L-Aspartate + ATP + L-Citrulline => AMP + N(omega)-(L-Arginino)succinate + H+ + Diphosphate  (adipocyte_cytosol)

316. ATP maintenance requirment
   ATP + H2O => ADP + H+ + Phosphate  (adipocyte_cytosol)

317. catalase
   2 Hydrogen peroxide => 2 H2O + O2  (adipocyte_cytosol)

318. catalase, mitochondrial
   2 Hydrogen peroxide => 2 H2O + O2  (adipocyte_mitochondrion)

319. catalase
   2 Hydrogen peroxide => 2 H2O + O2  (adipocyte_peroxisome)

320. carbamoyl-phosphate synthase (ammonia)
   2 ATP + CO2 + H2O + Ammonium => 2 ADP + Carbamoyl phosphate + 3 H+ + Phosphate  (adipocyte_mitochondrion)

321. ornithine carbamoyltransferase, mitochondrial
   Carbamoyl phosphate + L-Ornithine <=> L-Citrulline + H+ + Phosphate  (adipocyte_mitochondrion)

322. Choline kinase
   ATP + Choline => ADP + Choline phosphate + H+  (adipocyte_cytosol)

323. Citrate lyase (ATP-requiring)
   ATP + Citrate + CoA => Acetyl-CoA + ADP + Oxaloacetate + Phosphate  (adipocyte_cytosol)

324. cytidylate kinase (CMP), mitochondrial
   ATP + CMP <=> ADP + CDP  (adipocyte_mitochondrion)

325. nucleoside-diphosphate kinase (ATP:CDP), mitochondrial
   ATP + CDP <=> ADP + CTP  (adipocyte_mitochondrion)

326. CDP-Diacylglycerol synthetase, mitochondrial, human adipocyte
   CTP + H+ + 0.001 "Phosphatidate, adipocyte" <=> 0.001 "CDPdiacylglycerol, human adipocyte" + Diphosphate  (adipocyte_mitochondrion)

327. CDP-diacylglycerol--serine O-phosphatidyltransferae, mitochondrial, human adipoctye
   0.001 "CDPdiacylglycerol, human adipocyte" + sn-Glycerol 3-phosphate <=> CMP + H+ + 0.001 "Phosphatidylglycerophosphate, human adipocyte"  (adipocyte_mitochondrion)

328. phosphatidylglycerol phosphate phosphatase A, mitochondrial, human adipocyte
   H2O + 0.001 "Phosphatidylglycerophosphate, human adipocyte" => 0.001 "phosphatidylglycerol, human adipocyte" + Phosphate  (adipocyte_mitochondrion)

329. cardiolipin synthase, mitochondrial adipocyte
   0.001 "CDPdiacylglycerol, human adipocyte" + 0.001 "phosphatidylglycerol, human adipocyte" => 0.001 "cardiolipin, adipocyte" + CMP + H+  (adipocyte_mitochondrion)

330. dimethylallyltranstransferase
   Dimethylallyl diphosphate + Isopentenyl diphosphate => Geranyl diphosphate + Diphosphate  (adipocyte_cytosol)

331. geranyltranstransferase
   Geranyl diphosphate + Isopentenyl diphosphate => Farnesyl diphosphate + Diphosphate  (adipocyte_cytosol)

332. Beta oxidation of fatty acid
   6 CoA + 5 FAD + 6 H2O + 6 NAD+ + "tetradecenoyl-CoA (C14:1CoA, n-5)" => 7 Acetyl-CoA + 5 FADH2 + 6 H+ + 6 NADH  (adipocyte_mitochondrion)

333. Beta oxidation of fatty acid
   7 CoA + 6 FAD + 7 H2O + "hexadecenoyl-CoA (C16:1CoA, n-7)" + 7 NAD+ => 8 Acetyl-CoA + 6 FADH2 + 7 H+ + 7 NADH  (adipocyte_mitochondrion)

334. Beta oxidation of fatty acid
   7 CoA + 6 FAD + 7 H2O + "hexadecenoyl-CoA (C16:1CoA, n-9)" + 7 NAD+ => 8 Acetyl-CoA + 6 FADH2 + 7 H+ + 7 NADH  (adipocyte_mitochondrion)

335. Beta oxidation of fatty acid
   8 CoA + 7 FAD + 8 H2O + 8 NAD+ + "octadecenoyl-CoA (C18:1CoA, n-5)" => 9 Acetyl-CoA + 7 FADH2 + 8 H+ + 8 NADH  (adipocyte_mitochondrion)

336. Beta oxidation of fatty acid
   8 CoA + 7 FAD + 8 H2O + 8 NAD+ + "octadecenoyl-CoA (C18:1CoA, n-7)" => 9 Acetyl-CoA + 7 FADH2 + 8 H+ + 8 NADH  (adipocyte_mitochondrion)

337. Beta oxidation of fatty acid
   8 CoA + 7 FAD + 8 H2O + 8 NAD+ + "octadecenoyl-CoA (C18:1CoA, n-9)" => 9 Acetyl-CoA + 7 FADH2 + 8 H+ + 8 NADH  (adipocyte_mitochondrion)

338. Beta oxidation of fatty acid
   8 CoA + 6 FAD + 8 H2O + 8 NAD+ + "octadecadienoyl-CoA (C18:2CoA, n-6)" => 9 Acetyl-CoA + 6 FADH2 + 8 H+ + 8 NADH  (adipocyte_mitochondrion)